Reaction: 3-amino-5-[(4-hydroxyphenyl)methyl]-4,4-dimethyl-2-pyrrolidin-2-one (MNXM1115707) + C-Terminal [mycofactocin precursor peptide]-glycine (MNXM1562495) = C-Terminal [mycofactocin precursor peptide]-glycyl-3-amino-5-[(4-hydroxyphenyl)methyl]-4,4-dimethylpyrrolidin-2-one (MNXM1133751) + H2O (WATER)
Not balanced or not checked.
Compounds:
- 3-amino-5-[(4-hydroxyphenyl)methyl]-4,4-dimethyl-2-pyrrolidin-2-one (MNXM1115707; chebi:150863), C13H19N2O2, charge 1, SMILES CC1(C)C(CC2=CC=C(O)C=C2)NC(=O)C1[NH3+]
- C-Terminal [mycofactocin precursor peptide]-glycine (MNXM1562495; keggC:C22407), C2H4NO2*, charge 0, SMILES [*]NCC(=O)O
- C-Terminal [mycofactocin precursor peptide]-glycyl-3-amino-5-[(4-hydroxyphenyl)methyl]-4,4-dimethylpyrrolidin-2-one (MNXM1133751; keggC:C22365), C15H20N3O3*, charge 0, SMILES [*]NCC(=O)NC1C(=O)NC(CC2=CC=C(O)C=C2)C1(C)C
- H2O (WATER; mnx:WATER), H2O, charge 0, SMILES [H]O[H]

The same reaction in each source database:
- KEGG: C-Terminal [mycofactocin precursor peptide]-glycyl-3-amino-5-[(4-hydroxyphenyl)methyl]-4,4-dimethylpyrrolidin-2-one + H2O <=> C-Terminal [mycofactocin precursor peptide]-glycine + 3-Amino-5-[(4-hydroxyphenyl)methyl]-4,4-dimethylpyrrolidin-2-one

Names: C-terminal [mycofactocin precursor peptide]-glycyl-3-amino-5-[(4-hydroxyphenyl)methyl]-4,4-dimethylpyrrolidin-2-one 3-amino-5-[(4-hydroxyphenyl)methyl]-4,4-dimethylpyrrolidin-2-one hydrolyase; [mycofactocin precursor peptide] peptidase
EC numbers: 3.4.14.14 ([mycofactocin precursor peptide] peptidase)
Source identifiers: KEGG R12801
MetaNetX MNXR199000
